superpathway of sulfide oxidation (Starkeya novella)

Organisms with evidence: Chlorobaculum tepidum, Pseudanabaena limnetica, Acidithiobacillus ferrooxidans, Pseudomonas putida KT2440, Rhodobacter capsulatus, Homo sapiens, Ancylobacter novellus
Source: MetaCyc
The source copy stores no step order; order and directions below are inferred from shared metabolites.

Identifier: PWY-5335
Pathway class: Sulfide Oxidation
Sub-pathways: sulfide oxidation III (to sulfite)
Expected taxonomic range: Bacteria

Steps:
1. hydrogen sulfide + an electron-transfer quinone => a polysulfide + an electron-transfer quinol (EC 1.8.5.4; R17-RXN)
   enzyme: sulfide:quinone reductase [Chlorobaculum tepidum], encoded by CT0117 (Q8KG51)
   enzyme: sulfide-quinone oxidoreductase [Pseudanabaena limnetica], encoded by sqr (Q9KI51); inhibited by aurachin C, 2-n-nonyl-4-hydroxyquinoline-N-oxide
   enzyme: sulfide:quinone reductase [Chlorobaculum tepidum], encoded by CT1087 (Q8KDG3); located in inner membrane (sensu Gram-negative Bacteria)
   enzyme: sulfide:quinone oxidoreductase [Acidithiobacillus ferrooxidans], encoded by sqr (Q4W5U9); cofactors: FAD; located in inner membrane (sensu Gram-negative Bacteria)
   enzyme: sulfide:quinone oxidoreductase [Pseudomonas putida], encoded by sqr (Q88RS6); activated by FAD; located in periplasm (sensu Gram-negative Bacteria)
   enzyme: sulfide-quinone oxidoreductase [Rhodobacter capsulatus], encoded by sqr (Q52722); located in periplasm (sensu Gram-negative Bacteria)
2. a polysulfide + glutathione disulfide => a polysulfide + S-sulfanylglutathione + glutathione (RXN-20884; spontaneous)
3. S-sulfanylglutathione + oxygen => S-sulfinatoglutathione + H+ (EC 1.13.11.18; FESGSHTHIO-RXN)
   enzyme: S-sulfanylglutathione dioxygenase, gene not recorded (protein glutathione-dependent sulfur dioxygenase subunit)
   enzyme: S-sulfanylglutathione dioxygenase [Acidithiobacillus ferrooxidans], encoded by sdo (B7J413)
4. S-sulfinatoglutathione + H2O => glutathione + sulfite + H+ (RXN-16574; spontaneous)
   enzyme: Persulfide dioxygenase ETHE1, mitochondrial [Homo sapiens], encoded by ETHE1 (O95571); located in mitochondrial lumen, mitochondrion, cytoplasm, nuclear lumen, nucleus
5. sulfite + 2 oxidized c-type cytochrome + H2O => sulfate + 2 reduced c-type cytochrome + 2 H+ (EC 1.8.2.1; SULFITE-DEHYDROGENASE-RXN)
   enzyme: sulfite dehydrogenase, gene not recorded
   enzyme: sulfite dehydrogenase, gene not recorded (protein sulfite dehydrogenase α subunit + sulfite dehydrogenase β subunit + sulfite dehydrogenase γ subunit); inhibited by Hg2+, arsenite, iodoacetate, N-ethylmaleimide
   enzyme: sulfite dehydrogenase, gene not recorded; cofactors: heme b, heme c, Mo2+; inhibited by phosphate (noncompetitive), sulfate (noncompetitive), chloride (noncompetitive)
   enzyme: sulfite dehydrogenase [Starkeya novella], encoded by sorA (Q9LA16) + sorB (Q9LA15); cofactors: heme b, heme d, Mo2+; inhibited by sulfate (noncompetitive)

Genes (7): CT0117, sqr, CT1087, sdo, ETHE1, sorA, sorB
